Lomustine
Mus musculus, Comparative Toxicogenomics Database, MeSH D008130

Lomustine results in increased expression of protein:
- Srxn1 (PMID 27358234)
